A drug

Properties
- Type: Peptide Modified peptide

Efficacy
- Antiviral, Entry inhibitor

Targets
- HDV antigen

The drug described above: Bulevirtide (USAN/INN)
KEGG drug D11877
Also called: Hepcludex (TN)

Classification
- Anatomical Therapeutic Chemical (ATC) classification > J ANTIINFECTIVES FOR SYSTEMIC USE > J05 ANTIVIRALS FOR SYSTEMIC USE > J05A DIRECT ACTING ANTIVIRALS > J05AX Other antivirals > J05AX28 Bulevirtide
- Antimicrobials > Antivirals > Entry, fusion or uncoating inhibitor > Hepatitis virus antigen

Comment
- Treatment of chronic hepatitis delta virus infection and compensated liver disease
- ATC code: J05AX28
- Chemical structure group: DG03116

Cross-references
- CAS: 2012558-47-1
- PubChem: 433774552
